Beta2 adrenergic receptor signaling pathway
Source: PANTHER, through Pathway Commons. Organism: Homo sapiens.
Pathway Commons derived these pairs by rule from the database's reactions. Any PMIDs belong to those reactions, and may not test the pair.

Binary relations derived from the pathway's reactions:
- 3',5'-cyclic AMP affects PRKACA [PMID 17369818, 18784251, 18799465]; PRKACB [PMID 17369818, 18784251]; PRKACG, PRKAR2A, PRKAR2B, PRKX.
- adrenaline affects ADRB2, GNAL, GNB1, GNB2, GNB3, GNB4, GNB5, GNG10, GNG12, GNG2, GNG3, GNG4, GNG5, GNG7, GNG8, GNGT2.
- GTP(4-) affects ADCY2, ADCY7.
- Each of ADCY1, ADCY2, ADCY4, ADCY5, ADCY6, ADCY7, ADCY8, ADCY9 changes the state of PRKACA, PRKACB, PRKACG [PMID 1677768, 2001286, 2114169, 3104109, 6328915, 7589461 and 20 more]; PRKAR1A, PRKAR1B, PRKAR2A, PRKAR2B [PMID 1677768, 2001286, 2114169, 3104109, 6328915, 7589461 and 23 more].
- ADCY3 changes the state of PRKACA, PRKACB, PRKACG [PMID 1677768, 2001286, 2114169, 3104109, 6328915, 7589461 and 21 more]; PRKAR1A, PRKAR1B, PRKAR2A, PRKAR2B [PMID 1677768, 2001286, 2114169, 3104109, 6328915, 7589461 and 24 more].
- GNAL changes the state of ADCY2, ADCY7 [PMID 1319997, 10578131].
- Each of GNB1, GNB2, GNB3, GNB4, GNB5, GNG10, GNG12, GNG2, GNG3, GNG4, GNG5, GNG7, GNG8, GNGT2 changes the state of ADCY2, ADCY7.
- ATP(4-) is consumed under control of ADCY1, ADCY4, ADCY5, ADCY6, ADCY7, ADCY9 [PMID 1427768, 1677768, 2001286, 2114169, 3104109, 6328915 and 32 more]; ADCY2, ADCY8 [PMID 1677768, 2001286, 2114169, 3104109, 6328915, 7589461 and 19 more]; ADCY3 [PMID 1427768, 1677768, 2001286, 2114169, 3104109, 6328915 and 33 more].
- ATP(4-) is used to produce 3',5'-cyclic AMP.
- Each of ADCY1, ADCY2, ADCY3, ADCY4, ADCY6, ADCY7, ADCY8, ADCY9 controls production of 3',5'-cyclic AMP [PMID 7814360, 12834807, 14734786].
- ADCY5 controls production of 3',5'-cyclic AMP [PMID 7814360, 12834807, 14734786, 15521361].
- Found in complexes with one another: ADRB2, GNAL.
- Found in complexes with one another: ADRB2, GNB1.
- Found in complexes with one another: ADRB2, GNB2.
- Found in complexes with one another: ADRB2, GNB3.
- Found in complexes with one another: ADRB2, GNB4.
- Found in complexes with one another: ADRB2, GNB5.
- Found in complexes with one another: ADRB2, GNG10.
- Found in complexes with one another: ADRB2, GNG12.
- Found in complexes with one another: ADRB2, GNG2.
- Found in complexes with one another: ADRB2, GNG3.
- Found in complexes with one another: ADRB2, GNG4.
- Found in complexes with one another: ADRB2, GNG5.
- Found in complexes with one another: ADRB2, GNG7.
- Found in complexes with one another: ADRB2, GNG8.
- Found in complexes with one another: ADRB2, GNGT2.

Genes (33): ADCY1, ADCY2, ADCY3, ADCY4, ADCY5, ADCY6, ADCY7, ADCY8, ADCY9, ADRB2, GNAL, GNB1, GNB2, GNB3, GNB4, GNB5, GNG10, GNG12, GNG2, GNG3, GNG4, GNG5, GNG7, GNG8, GNGT2, PRKACA, PRKACB, PRKACG, PRKAR1A, PRKAR1B, PRKAR2A, PRKAR2B, PRKX
Small molecules (4): 3',5'-cyclic AMP; ATP(4-); GTP(4-); adrenaline